Pathway figure: Schematic summary of novel TXNIP-NFYA-SREBP2/miR-33a-AMPKA/CROT/CPT1/HADHB signaling pathway conferring TXNIP regulation of myocardial fatty acid oxidation
Paper: TXNIP regulates myocardial fatty acid oxidation via miR-33a signaling. Junqin Chen, et al. Am J Physiol Heart Circ Physiol. 2016 Jul 1;311(1):H64-H75. PMC4967210, Fig. 13
Automatic matches of the figure's words to Homo sapiens gene names (unchecked): TXNIP, NFYA, CROT, HADHB

Caption: Schematic summary of novel TXNIP-NFYA-SREBP2/miR-33a-AMPKα/CROT/CPT1/HADHB signaling pathway conferring TXNIP regulation of myocardial fatty acid oxidation.
